EC 1.8.1.7: glutathione-disulfide reductase (BRENDA) (part 14 of 17)
Reaction: 2 glutathione +

Molecular weight (continued):
- 56000 Da (2 * 56000, SDS-PAGE); Cyberlindnera mrakii, Pisum sativum [Miki 1996, Romero-Puertas 2006]
- 56000 Da (SDS-PAGE, gel filtration, monomer, enzyme can also be active as dimer); Oryctolagus cuniculus [Zanetti 1979]
- 57000 Da (x * 57000 + x * 36000); Medicago sativa [Kidambi 1990]
- 57000 Da (x * 57000 + x * 37000, SDS-PAGE); Onobrychis viciifolia [Kidambi 1990]
- 57100 Da (2 * 57100, calculated for GR1 including the N-terminal His-tag); Arabidopsis thaliana [Marty 2009]
- 58000 Da (2 * 58000, SDS-PAGE); Bos taurus [Erat 2003]
- 58000 Da (composed of two major proteins of 58000 and 40000 Da, SDS-PAGE); Phaeodactylum tricornutum [Arias 2010]
- 59000 Da (2 * 59000, SDS-PAGE); Sus scrofa [Boggaram 1979, Boggaram 1978]
- 59000 Da (2 * 59000, native PAGE); Phaeodactylum tricornutum [Arias 2010]
- 60000 Da (2 * 60000, SDS-PAGE); Rattus norvegicus, Triticum turgidum subsp. durum, Arabidopsis thaliana, Camelus dromedarius [Carlberg 1975, De Lamotte 2000, Marty 2009, Al-Senaidy 2010]
- 60000 Da (about); Rattus norvegicus [Dringen 2002]
- 60000 Da (x * 60000, SDS-PAGE); Pisum sativum [Connell 1986]
- 61000 Da (native polyacrylamide gel electrophoresis); Colwellia sp. [Hünken 2008]
- 62000 Da (native polyacrylamide gel electrophoresis); Amphiprora kufferathii [Hünken 2008]
- 63000 Da (2 * 63000, SDS-PAGE); Moniezia expansa [McCallum 1995]
- 63000 Da (gel filtration); Rhodospirillum rubrum [Boll 1969]
- 64000 Da (2 * 64000, SDS-PAGE); Ovis aries [Acan 1989]
- 64000 Da (about); Ovis aries [Dringen 2002]
- 65000 Da (2 * 65000, SDS-PAGE); Taenia crassiceps [Rendon 2004]
- 66000 Da (2 * 66000, SDS-PAGE); Chlamydomonas reinhardtii [Serrano 1993]
- 67000 Da (liver enzyme, about); Oryctolagus cuniculus [Dringen 2002]
- 71000 Da (native polyacrylamide gel electrophoresis); Amphiprora kufferathii [Hünken 2008]
- 72000 Da (2 * 72000, SDS-PAGE); Spinacia oleracea [Halliwell 1978]
- 79000 Da (gel filtration); Euglena gracilis [Shigeoka 1987]
- 79000 Da (native polyacrylamide gel electrophoresis); Sulfitobacter sp. [Hünken 2008]
- 90000 Da (SDS-PAGE); Schistosoma mansoni [Angelucci 2008]
- 90000 Da (native polyacrylamide gel electrophoresis); Pibocella sp. [Hünken 2008]
- 94000 Da (gel filtration); Escherichia coli [Scrutton 1987]
- 95240 Da (gel filtration); Colwellia psychrerythraea [Ji 2015]
- 96000 Da (apoenzyme without FAD, sedimentation equilibrium); Homo sapiens [Worthington 1975]
- 99200 Da (velocity sedimentation analysis); Physarum polycephalum [Minami 2003]
- 99800 Da (Spirulina maxima, pore gradient gel electrophoresis, dimer, enzyme exists predominantly as tetrameric species in equilibrium with a minor dimer fraction); Limnospira maxima [Rendon 1986]

pH optimum:
- 4.5 (NADH + GSSG); Escherichia coli [Mata 1984]
- 5 (NADH + GSSG); Sus scrofa, Moniezia expansa [Boggaram 1979, Boggaram 1978, McCallum 1995]
- 5-5.5 (NADH + GSSG); Rattus norvegicus [Carlberg 1975]
- 5.7 (NADH + GSSG); Homo sapiens [Worthington 1976]
- 6 (NADH); Phycomyces blakesleeanus [Montero 1988]
- 6 (NADH + GSSG); Homo sapiens [Nakashima 1976]
- 6.5; Physarum polycephalum, Trachemys scripta, Rattus norvegicus [Minami 2003, Willmore 2007, Can 2010]
- 6.5 (NADH + glutathione); Equus caballus [Garcia-Alfonso 1993]
- 6.5 (NADPH + GSSG); Acidithiobacillus ferrooxidans [Sugio 1995]
- 6.5 (recombinant glutathione-trypanothione reductase-like enzyme); Homo sapiens [Stoll 1997]
- 6.5-7.5 (broad pH optimum centered around pH 7.0); Setaria cervi [Arora 2013]
- 6.6-7.6; Saccharomyces cerevisiae [Colman 1971]
- 6.8; Plasmodium falciparum [Krauth-Siegel 1996]
- 6.8 (NADPH + GSSG); Homo sapiens [Worthington 1976, Nakashima 1976]
- 6.8 (broad optimum); Homo sapiens [Williams 1976]
- 6.8-7.6; Homo sapiens [Moroff 1978]
- 6.9; Oryctolagus cuniculus [Zanetti 1979]
- 6.9 (assay at); Plasmodium falciparum, Homo sapiens [Sarma 2003]
- 7; Rattus norvegicus, Bos taurus, Achromobacter starkeyi, Limnospira maxima, Acidithiobacillus thiooxidans, Gallus gallus, Setaria cervi, Planiliza haematocheilus [Carlberg 1985a, Ruiz-Herrera 1968, Rendon 1986, Carlberg 1981b, Tano 1976, Erat 2005a, Ulusu 2007, Yadav 2013, Harasgama 2020]
- 7 (NADH + GSSG); Allochromatium vinosum [Chung 1975]
- 7 (NADPH + GSSG); Rattus norvegicus, Saccharomyces cerevisiae, Sus scrofa, Equus caballus, Anabaena sp. [Williams 1976, Boggaram 1979, Boggaram 1978, Carlberg 1975, Garcia-Alfonso 1993, Jiang 1999, Danielson 1999]
- 7 (assay at); Rattus norvegicus, Bos taurus [Fujii 2002, Dringen 2002, Nagaoka 2004]
- 7.2-7.3; Hemicentrotus pulcherrimus [Ii 1974]
- 7.2-7.6; Arabidopsis thaliana [Marty 2009]
- 7.3; Bos taurus [Erat 2003]
- 7.4 (NADPH + GSSG); Moniezia expansa [McCallum 1995]
- 7.4 (assay at); Plasmodium falciparum, Homo sapiens [Savvides 2002]
- 7.5; Camelus dromedarius, Sphingomonas sp., Psychrobacter sp. ANT206 [Al-Senaidy 2010, VuThi 2019, Wang 2020]
- 7.5 (NADPH + GSSG); Phycomyces blakesleeanus, Escherichia coli, Cyberlindnera mrakii [Montero 1988, Mata 1984, Miki 1996]
- 7.5 (assay at); Homo sapiens, Riccia fluitans [Bjoerkhem-Bergman 2002, Burritt 2008]
- 7.5 (enzyme variant PtGR1.1); Populus trichocarpa [Liu 2020]
- 7.5-8; Triticum turgidum subsp. durum [De Lamotte 2000]
- 7.5-8.2; Rhodospirillum rubrum [Boll 1969]
- 7.7 (root enzyme); Pisum sativum [Bielawski 1986]
- 7.8 (assay at); Homo sapiens, Bos taurus, Taenia crassiceps [Cunningham 1994, Rendon 2004]
- 7.8-8.6 (broad optimum); Homo sapiens, Saccharomyces cerevisiae, Spinacia oleracea [Wong 1988]
- 7.9; Oryza sativa [Ida 1971b]
- 8; Phaeodactylum tricornutum, Rattus norvegicus, Cenchrus americanus [Arias 2010, Adem 2016, Achary 2015]
- 8 (NADH + GSSG); Anabaena sp. [Jiang 1999, Danielson 1999]
- 8 (NADPH + GSSG); Triticum aestivum [Lascano 2001]
- 8 (assay at); Homo sapiens [Erat 2005b]
- 8 (enzyme activity in 50 mM Tris-HCl buffer (pH 8.0) is higher than in 50 mM phosphate buffer (pH 8.0)); Oncorhynchus mykiss [Tekman 2008]
- 8 (enzyme variant PtGR1.2); Populus trichocarpa [Liu 2020]
- 8 (enzyme variant PtGR2); Populus trichocarpa [Liu 2020]
- 8 (glutathione disulfide oxidation); Saccharomyces cerevisiae [Williams 1976]
- 8.1; Spinacia oleracea [Wirth 1978]
- 8.1 (assay at); Escherichia coli [Knapp 2004]
- 8.2; Chlamydomonas reinhardtii [Takeda 1993]
- 8.2 (chloroplast enzyme); Pisum sativum [Bielawski 1986]
- 8.5-9; Spinacia oleracea [Halliwell 1978]
- 9; Anabaena sp. [Serrano 1984]

pH range:
- 4-10; Trachemys scripta [Willmore 2007]
- 5-8.5 (pH 5.0: about 50% of maximal activity, pH 8.5: about 70% of maximal activity); Psychrobacter sp. ANT206 [Wang 2020]
- 5.2-9 (at pH 5.2 and 9.0 about 20% of activity maximum); Oryctolagus cuniculus [Zanetti 1979]
- 5.9-8; Saccharomyces cerevisiae [Pandey 1997]
- 6-10; Cenchrus americanus [Achary 2015]
- 6-11; Ipomoea batatas [Chen 2009]
- 6-9 (pH 6.0: about 60% of maximal activity, pH 9.0: about 30% of maximal activity); Planiliza haematocheilus [Harasgama 2020]
- 6.1-9.1 (50% of maximal activity at pH 6.1 and 9.1, root enzyme); Pisum sativum [Bielawski 1986]
- 6.3-9.6 (at pH 6.3-9.6 about 50% of activity maximum); Oryza sativa [Ida 1971b]
- 6.5-10 (in 100 mM Tris-HCl buffer); Phaeodactylum tricornutum [Arias 2010]
- 6.5-8 (pH 6.5: about 50% of maximal activity, pH 8.0: about 55% of maximal activity); Sphingomonas sp. [VuThi 2019]
- 6.5-9 (50% activity at pH 6.5 and pH 9.0, 10% activity at pH 5.0 and pH10.0); Triticum turgidum subsp. durum [De Lamotte 2000]
- 6.6-10.8 (at saturating NADPH levels); Homo sapiens, Saccharomyces cerevisiae, Spinacia oleracea [Wong 1988]
- 6.8-8.4; Chlamydomonas reinhardtii [Takeda 1993]
- 6.9-9.2 (pH 6.9: about 50% of activity maximum, pH 9.2: about 83% of activity maximum); Pisum sativum [Bielawski 1986]
- 7-11 (pH 7: about 13% of activity maximum, pH 11: 36% of activity maximum); Meriones unguiculatus [Le Trang 1983]
- 7-9.5 (pH 7: about 40% of activity maximum, pH 9.5: about 55% of activity maximum); Spinacia oleracea [Halliwell 1978]
- 7.3-8.8 (pH 7.3: about 65% of activity maximum, pH 8.6: about 90% of activity maximum); Spinacia oleracea [Wirth 1978]
- 7.5-9.5; Escherichia coli [Mata 1984]

Temperature optimum:
- 10 °C; Oncorhynchus mykiss [Tekman 2008]
- 25 °C; Psychrobacter sp. ANT206 [Wang 2020]
- 25 °C (assay at); Escherichia coli, Homo sapiens, Saccharomyces cerevisiae, Hemicentrotus pulcherrimus, Spinacia oleracea, Triticum aestivum, Ovis aries, Pisum sativum, Limnospira maxima, Meriones unguiculatus, Triticum turgidum subsp. durum, Plasmodium falciparum, Taenia crassiceps, Riccia fluitans [Williams 1976, Colman 1971, Williams 1971, Wong 1988, Harding 1973, Connell 1986, Rendon 1986, Le Trang 1983, Ii 1974, Levron 2000, Pandey 1997, De Lamotte 2000, Savvides 2002, Erat 2005b, Sarma 2003, Rendon 2004, Burritt 2008]
- 27 °C (assay at); Homo sapiens, Bos taurus, Trypanosoma brucei rhodesiense, Trypanosoma brucei gambiense [Cunningham 1994]
- 28 °C; Achromobacter starkeyi [Ruiz-Herrera 1968]
- 30 °C (assay at); Homo sapiens, Sus scrofa, Escherichia coli, Rattus norvegicus, Chlamydomonas reinhardtii, Anabaena sp., Bos taurus [Moroff 1978, Boggaram 1978, Mata 1984, Carlberg 1981a, Serrano 1993, Danielson 1999, Fujii 2002, Dringen 2002]
- 35 °C; Phaeodactylum tricornutum, Setaria cervi [Arias 2010, Yadav 2013]
- 37 °C; Escherichia coli [Knapp 2004]
- 37 °C (assay at); Ovis aries, Moniezia expansa, Homo sapiens, Physarum polycephalum [Acan 1989, McCallum 1995, Bjoerkhem-Bergman 2002, Minami 2003]
- 40 °C; Acidithiobacillus ferrooxidans, Cenchrus americanus, Planiliza haematocheilus [Sugio 1995, Achary 2015, Harasgama 2020]
- 45 °C (exponential increase in activity up to 45°C); Triticum aestivum [Lascano 2001]
- 49 °C; Chlamydomonas reinhardtii [Takeda 1993]
- 50 °C; Gallus gallus, Bos taurus [Erat 2005a, Ulusu 2007]
- 50-55 °C; Camelus dromedarius [Al-Senaidy 2010]
- 55 °C; Cyberlindnera mrakii, Bos taurus [Miki 1996, Erat 2003]
- 60 °C; Sphingomonas sp. [VuThi 2019]
- 65 °C; Rattus norvegicus [Can 2010, Adem 2016]

Temperature range:
- 15-40 °C (15°C: about 25% of activity maximum, 40°C: about 50% of activity maximum); Achromobacter starkeyi [Ruiz-Herrera 1968]
- 25-37 °C (increasing activity between 25°C and 37°C); Escherichia coli [Knapp 2004]
- 30-50 °C (30°C: about 50% of maximal activity, 50°C: about 70% of maximal activity); Planiliza haematocheilus [Harasgama 2020]
- 30-70 °C (30°C: about 50% of maximal activity, 70°C: about 85% of maximal activity); Sphingomonas sp. [VuThi 2019]
- 31-54 °C (49% activity at 31°C and 68% activity at 54°C); Chlamydomonas reinhardtii [Takeda 1993]
- 5-45 °C (5°C: about 50% of maximal activity, 45°C: about 55% of maximal activity); Psychrobacter sp. ANT206 [Wang 2020]
- 70 °C (about 50% of maximum activity); Cenchrus americanus [Achary 2015]

pI:
- 5 (calculated from amino acid sequence); Phaeodactylum tricornutum [Arias 2010]
- 5.04 (calculated from sequence); Streptococcus thermophilus [Gholampour-Faroji 2019]
- 5.2 (isoelectric focusing); Taenia crassiceps [Rendon 2004]
- 5.4; Pisum sativum [Romero-Puertas 2006]
- 7.2 (aerobic enzyme); Trachemys scripta [Willmore 2007]
- 7.2 (calculated); Hevea brasiliensis [Deng 2015]
- 7.32 (anoxic enzyme); Trachemys scripta [Willmore 2007]

pH stability:
- 3 (stable); Saccharomyces cerevisiae [Colman 1971]
- 4 (glutathione reductase has little or no activity at pH 4.0 or lower); Ipomoea batatas [Chen 2009]
- 4-10; Cyberlindnera mrakii [Miki 1996]
- 4.5 (30 min, about 60% loss of activity); Psychrobacter sp. ANT206 [Wang 2020]
- 5 (30 min, about 50% loss of activity); Psychrobacter sp. ANT206 [Wang 2020]
- 5.5 (30 min, about 40% loss of activity); Psychrobacter sp. ANT206 [Wang 2020]
- 5.6 (30 min, stable); Spinacia oleracea [Halliwell 1978]
- 5.8-8.4 (67°C: stable, 78°C: unstable); Euglena gracilis [Shigeoka 1987]
- 6 (30 min, about 35% loss of activity); Psychrobacter sp. ANT206 [Wang 2020]
- 6-8 (unstable below and above); Acidithiobacillus thiooxidans [Tano 1976]
- 6.5 (30 min, about 30% loss of activity); Psychrobacter sp. ANT206 [Wang 2020]
- 6.5-10 (the enzyme remains stable in 100 mM Tris-HCl buffer between pH 6.5 and 10.0, the activity remains practically unchanged between pH 6.5-7.5 and decreases significantly only above pH 8.5); Phaeodactylum tricornutum [Arias 2010]
- 7 (30 min, about 15% loss of activity); Psychrobacter sp. ANT206 [Wang 2020]
- 7.3 (optimally stable at); Bos taurus [Erat 2003]
- 7.4 (optimally stable at); Gallus gallus [Erat 2005a]
- 7.5 (30 min, about less than 5% loss of activity); Psychrobacter sp. ANT206 [Wang 2020]
- 7.5 (stable for 3 days); Rattus norvegicus [Adem 2016]
- 7.5 (unstable below); Escherichia coli [Mata 1984]
- 7.5-9.5 (4°C, stable); Escherichia coli [Mata 1984]
- 8 (30 min, about 15% loss of activity); Psychrobacter sp. ANT206 [Wang 2020]
- 8 (7 days in 50 mM TrisHCl buffer, 76.25% of initial activity); Oncorhynchus mykiss [Tekman 2008]
- 8.5 (30 min, about 30% loss of activity); Psychrobacter sp. ANT206 [Wang 2020]

Thermal stability:
- resistant to high temperatures and very resistant to low temperatures; Triticum turgidum subsp. durum [De Lamotte 2000]
- root enzyme more stable than chloroplast enzyme, oxidized form more stable than reduced form; Pisum sativum [Bielawski 1986]
- 20 °C (24 h, stable); Rhodospirillum rubrum [Boll 1969]
- 25 °C (60 min, about 15% loss of activity); Psychrobacter sp. ANT206 [Wang 2020]
- 30 °C (60 min, about 20% loss of activity); Psychrobacter sp. ANT206 [Wang 2020]
- 30 °C (reduced form of the enzyme highly unstable); Pisum sativum [Bielawski 1986]
- 30-35 °C (the abrupt decrease in activity observed at temperatures higher than 35°C, can be associated with loss of enzyme stability beyond 30°C); Phaeodactylum tricornutum [Arias 2010]
- 35 °C (60 min, about 40% loss of activity); Psychrobacter sp. ANT206 [Wang 2020]
- 37 °C (8 h, stable); Mus musculus [Lopez-Barea 1979]
- 37 °C (stable for 20 min); Haemonchus contortus [Plancarte 2017]
- 4 °C (there is no appreciable effect of freezing and thawing on enzyme activity for approximately 1 month); Setaria cervi [Arora 2013]
- 40 °C; Cyberlindnera mrakii [Miki 1996]
- 40 °C (60 min, about 45% loss of activity); Psychrobacter sp. ANT206 [Wang 2020]
- 42.5 °C (complete loss of activity above 42°C, 10 min in presence of NADPH); Phycomyces blakesleeanus [Montero 1988]
- 45 °C (3 h, 75% resiudal activity); Colwellia psychrerythraea [Ji 2015]
- 45 °C (60 min, about 55% loss of activity); Psychrobacter sp. ANT206 [Wang 2020]
- 45 °C (irreversible denaturation above, complete loss of activity after 40 min); Acidithiobacillus thiooxidans [Tano 1976]
- 45 °C (stable); Chlamydomonas reinhardtii [Takeda 1993]
- 50 °C (10 min, complete loss of activity); Acidithiobacillus thiooxidans [Tano 1976]
- 50 °C (2 h, 50% residual activity); Sphingomonas sp. [VuThi 2019]
- 50 °C (5 min, 60% loss of activity); Allochromatium vinosum [Chung 1975]
- 50 °C (60 min, about 60% loss of activity); Psychrobacter sp. ANT206 [Wang 2020]
- 50 °C (half-life 40 min); Colwellia psychrerythraea [Ji 2015]
- 55 °C (10 min, 13% loss of activity); Phycomyces blakesleeanus [Montero 1988]
- 55 °C (10 min, pH 7.0, stable); Limnospira maxima [Rendon 1986]
- 55 °C (5 min, no loss of activity); Rhodospirillum rubrum [Boll 1969]
- 55 °C (60 min, complete loss of activity); Psychrobacter sp. ANT206 [Wang 2020]
- 55 °C (complete loss of activity); Chlamydomonas reinhardtii [Takeda 1993]
- 55 °C (half-life 8 min); Colwellia psychrerythraea [Ji 2015]
- 60 °C (10 min, complete loss of activity); Spinacia oleracea [Halliwell 1978]
- 60 °C (3 min, 30% loss of activity); Rhodospirillum rubrum [Boll 1969]
- 60 °C (half-life below 2 min); Colwellia psychrerythraea [Ji 2015]
- 60-65 °C (oxidized form stable); Pisum sativum [Bielawski 1986]
- 62 °C (unstable above); Rhodospirillum rubrum [Boll 1969]
- 62.5 °C (melting temperatute in water); Neospora caninum [Venancio-Brochi 2021]
- 63.8 °C (melting temperature, enzyme isolated from frozen muscle); Lithobates sylvaticus [Dawson 2017]
- 64.6 °C (melting temperatute in native buffer); Neospora caninum [Venancio-Brochi 2021]
- 64.7 °C (melting temperature, enzyme isolated from unfrozen muscle); Lithobates sylvaticus [Dawson 2017]
- 65 °C (10 min, complete loss of activity); Phycomyces blakesleeanus [Montero 1988]
- 65 °C (5 min, complete loss of activity); Allochromatium vinosum [Chung 1975]
- 67 °C (pH 5.8-8.4, stable); Euglena gracilis [Shigeoka 1987]
- 70 °C (highly stable, significant loss of activity only after 10 min); Escherichia coli [Mata 1984]
- 70 °C (the protein's half-life of deactivation at 70°C is 3.3 min); Ipomoea batatas [Chen 2009]
- 75 °C (1 h, 25% loss of activity); Oryctolagus cuniculus [Zanetti 1979]
- 75 °C (10 min, stable); Mus musculus [Lopez-Barea 1979]
- 78 °C (pH 5. 8-8.4, unstable); Euglena gracilis [Shigeoka 1987]
- 80 °C (NADP+, GSSG, glutathione and dichloroindophenol protect against thermal inactivation at 80°C); Mus musculus [Lopez-Barea 1979]

References:
[Krauth-Siegel 1996] Krauth-Siegel, R.L.; Mueller, J.G.; Lottspeich, F.; Schirmer, R.H. Glutathione reductase and glutamate dehydrogenase of Plasmodium falciparum, the causative agent of tropical malaria (1996), Eur. J. Biochem., 235, 345-350.
[Williams 1976] Williams, C.H. Flavin-containing dehydrogenases (1976), The Enzymes, 3rd Ed. (Boyer, P. D. , ed. ), 13, 89-173.
[Colman 1971] Colman, R.F. Glutathione reductase (yeast) (1971), Methods Enzymol., 17, 500-503.
[Williams 1971] Williams, C.H.; Arscott, L.D. Glutathione reductase (Escherichia coli) (1971), Methods Enzymol., 17, 503-509.
[Carlberg 1985a] Carlberg, I.; Mannervik, B. Glutathione reductase (1985), Methods Enzymol., 113, 484-490.
[Moroff 1978] Moroff, G.; Kosow, D.P. Characterization of human platelet glutathione reductase (1978), Biochim. Biophys. Acta, 527, 327-336.
[Ruiz-Herrera 1968] Ruiz-Herrera, J.; Amezcua-Ortega, R.; Trujillo, A. Purification and properties of a disulfide reductase obtained from Achromobacter starkeyi (1968), J. Biol. Chem., 243, 4083-4088.
[Scrutton 1987] Scrutton, N.S.; Berry, A.; Perham, R.N. Purification and characterization of glutathione reductase encoded by a cloned and over-expressed gene in Escherichia coli (1987), Biochem. J., 245, 875-880.
[Kidambi 1990] Kidambi, S.P.; Mahan, J.R.; Matches, A.G. Purification and thermal dependence of glutathione reductase from two forage legume species (1990), Plant Physiol., 92, 363-367.
[Acan 1989] Acan, N.L.; Tezcan, E.F. Sheep brain glutathione reductase: purification and general properties (1989), FEBS Lett., 250, 72-74.
[Wong 1988] Wong, K.K.; Vanoni, M.A.; Blanchard, J.S. Glutathione reductase: solvent equilibrium and kinetic isotope effects (1988), Biochemistry, 27, 7091-7096.
[Montero 1988] Montero, S.; De Arriaga, D.; Soler, J. Purification and characterization of glutathione reductase from mycelium of Phycomyces blakesleeanus (1988), Biochim. Biophys. Acta, 952, 56-66.
[Shigeoka 1987] Shigeoka, S.; Onishi, T.; Nakano, Y.; Kitaoka, S. Characterization and physiological function of glutathione reductase in Euglena gracilis z (1987), Biochem. J., 242, 511-515.
[Boggaram 1979] Boggaram, V.; Brobjer, T.; Larson, K.; Mannervik, B. Purification of glutathione reductase from porcine erythrocytes by the use of affinity chromatography on 2,5-ADP-Sepharose 4B and crystallization of the enzyme (1979), Anal. Biochem., 98, 335-340.
[Boggaram 1978] Boggaram, V.; Larson, K.; Mannervik, B. Characterization of glutathione reductase from porcine erythrocytes (1978), Biochim. Biophys. Acta, 527, 337-347.
[Harding 1973] Harding, J.J. Affinity chromatography in the purification of glutathione reductase (1973), J. Chromatogr., 77, 191-199.
[Worthington 1976] Worthington, D.J.; Rosemeyer, M.A. Glutathione reductase from human erythrocytes. Catalytic properties and aggregation (1976), Eur. J. Biochem., 67, 231-238.
[Worthington 1975] Worthington, D.J.; Rosemeyer, M.A. Glutathione reductase from human erythrocytes. Molecular weight, subunit composition and aggregation properties (1975), Eur. J. Biochem., 60, 459-466.
[Nakashima 1976] Nakashima, K.; Miwa, S.; Yamauchi, K. Human erythrocyte glutathione reductase. I. Purification and properties (1976), Biochim. Biophys. Acta, 445, 309-323.
[Connell 1986] Connell, J.P.; Mullet, J.E. Pea chloroplast glutathione reductase: purification and characterization (1986), Plant Physiol., 82, 351-356.
[Bielawski 1986] Bielawski, W.; Joy, K.W. Properties of glutathione reductase from chloroplasts and roots of pea (1986), Phytochemistry, 25, 2261-2265.
[Rendon 1986] Rendon, J.L.; Calcagno, M.; Mendoza-Hernandez, G.; Ondarza, R.N. Purification, properties, and oligomeric structure of glutathione reductase from the cyanobacterium Spirulina maxima (1986), Arch. Biochem. Biophys., 248, 215-223.
[Zanetti 1979] Zanetti, G. Rabbit liver glutathione reductase. Purification and properties (1979), Arch. Biochem. Biophys., 198, 241-246.
[Mata 1984] Mata, A.M.; Pinto, M.C. Purification by affinity chromatography of glutathione reductase (EC 1.6.4.2) from Escherichia coli and characterization of such enzyme (1984), Z. Naturforsch. C, 39, 908-915.
[Carlberg 1981a] Carlberg, I.; Altmejd, B.; Mannervik, B. Purification and immunological studies of glutathione reductase from rat liver. Evidence for an antigenic determinant at the nucleotide-binding domain of the enzyme (1981), Biochim. Biophys. Acta, 677, 146-152.
[Le Trang 1983] Le Trang, N.; Bhargava, K.K.; Cerami, A. Purification of glutathione reductase from gerbil liver in two steps (1983), Anal. Biochem., 133, 94-99.
[Serrano 1984] Serrano, A.; Rivas, J.; Losada, M. Purification and properties of glutathione reductase from the cyanobacterium Anabaena sp. strain 7119 (1984), J. Bacteriol., 158, 317-324.
[Carlberg 1981b] Carlberg, I.; Mannervik, B. Purification and characterization of glutathione reductase from calf liver. An improved procedure for affinity chromatography on 2,5-ADP-Sepharose 4B (1981), Anal. Biochem., 116, 531-536.
[Lopez-Barea 1979] Lopez-Barea, J.; Lee, C.Y. Mouse-liver glutathione reductase. Purification, kinetics, and regulation (1979), Eur. J. Biochem., 98, 487-499.
[Wirth 1978] Wirth, E.; Latzko, E. Partial purification and properties of spinach leaf glutathione reductase (1978), Z. Pflanzenphysiol., 89, 69-75.
[Halliwell 1978] Halliwell, B.; Foyer, C.H. Properties and physiological function of a glutathione reductase purified from spinach leaves by affinity chromatography (1978), Planta, 139, 9-17.
[Tano 1976] Tano, T.; Ishii, K.; Sugio, T.; Imai, K. A NADPH:glutathione oxidoreductase isolated from Thiobacillus thiooxidans (1976), Agric. Biol. Chem., 40, 1879-1880.
[Carlberg 1975] Carlberg, I.; Mannervik, B. Purification and characterization of the flavoenzyme glutathione reductase from rat liver (1975), J. Biol. Chem., 250, 5475-5480.
[Chung 1975] Chung, Y.C.; Hurlbert, R.E. Purification and properties of the glutathione reductase of Chromatium vinosum (1975), J. Bacteriol., 123, 203-211.
[Ii 1974] Ii, I.; Sakai, H. Glutathione reductase in the sea urchin egg. I. Purification and general properties (1974), Biochim. Biophys. Acta, 350, 141-150.
[Ida 1971b] Ida, S.; Morita, Y. Studies on respiratory enzymes in rice kernel. Part VIII. Enzymatic properties and physical and chemical characterization of glutathione reductase from rice embryos (1971), Agric. Biol. Chem., 35, 1550-1557.
[Boll 1969] Boll, M. Glutathione reductase from Rhodospirillum rubrum (1969), Arch. Mikrobiol., 66, 374-388.
[McCallum 1995] McCallum, M.J.; Barrett, J. The purification and properties of glutathione reductase from the cestode Moniezia expansa (1995), Int. J. Biochem. Cell Biol., 27, 393-401.
[Garcia-Alfonso 1993] Garcia-Alfonso, C.; Martinez-Galisteo, E.; Llobell, A.; Barcena, J.A.; Lopez-Barea, J. Horse-liver glutathione reductase: purification and characterization (1993), Int. J. Biochem., 25, 61-68.
[Serrano 1993] Serrano, A.; Llobell, A. Occurrence of two isoforms of glutathione reductase in the green alga Chlamydomonas reinhardtii (1993), Planta, 190, 199-205.
[Cunningham 1994] Cunningham, M.L.; Zvelebil, M.J.J.M.; Fairlamb, A.H. Mechanism of inhibition of trypanothione reductase and glutathione reductase by trivalent organic arsenicals (1994), Eur. J. Biochem., 221, 285-295.
[Levron 2000] Levron, B.; Burgot, G.; Burgot, J.L. On the reduction of dithiolethiones and dithiolylium ions by NADPH and glutathione reductase (2000), Arch. Biochem. Biophys., 382, 189-194.
[Takeda 1993] Takeda, T.; Ishikawa, T.; Shigeoka, S.; Hirayama, O.; Mitsunaga, T. Purification and characterization of glutathione reductase from Chlamydomonas reinhardtii (1993), J. Gen. Microbiol., 139, 2233-2238.
[Pandey 1997] Pandey, A.; Iyengar, L.; Katiyar, S.S. Modification of an essential amino group of glutathione reductase from yeast by pyridoxal 5'-phosphate (1997), J. Enzyme Inhib., 12, 143-154.
[Jiang 1999] Jiang, F.; Mannervik, B. Optimized heterologous expression of glutathione reductase from cyanobacterium Anabaena PCC 7120 and characterization of the recombinant protein (1999), Protein Expr. Purif., 15, 92-98.
[Miki 1996] Miki, T.; Tsujimoto, Y.; Miyabe, S.; Sugiyama, K.i.; Izawa, S.; Inoue, Y.; Kimura, A. Oxidative stress response in yeast: purification and characterization of glutathione reductase from Hansenula mrakii (1996), Biosci. Biotechnol. Biochem., 60, 1207-1209.
[Sugio 1995] Sugio, T.; Matsugi, S.; Tanaka, T.; Fujita, M.; Tano, T. Purification and some properties of glutathione reductase from iron-oxidizing bacterium Thiobacillus ferrooxidans (1995), Biosci. Biotechnol. Biochem., 59, 1568-1570.
[Danielson 1999] Danielson, U.H.; Jiang, F.; Hansson, L.O.; Mannervik, B. Probing the kinetic mechanism and coenzyme specificity of glutathione reductase from the Cyanobacterium Anabaena PCC 7120 by redesign of the pyridine-nucleotide-binding site (1999), Biochemistry, 38, 9254-9263.
[De Lamotte 2000] De Lamotte, F.; Vianey-Liaud, N.; Duviau, M.P.; Kobrehel, K. Glutathione reductase in wheat grain. 1. Isolation and characterization (2000), J. Agric. Food Chem., 48, 4978-4983.
[Lascano 2001] Lascano, H.R.; Casano, L.M.; Melchiorre, M.N.; Trippi, V.S. Biochemical and molecular characterisation of wheat chloroplastic glutathione reductase (2001), Biol. Plant., 44, 509-516.
[Stoll 1997] Stoll, V.S.; Simpson, S.J.; Krauth-Siegel, R.L.; Walsh, C.T.; Pai, E.F. Glutathione reductase turned into trypanothione reductase: structural analysis of an engineered change in substrate specificity (1997), Biochemistry, 36, 6437-6447.
[Erat 2005a] Erat, M.; Demir, H.; Sakiroglu, H. Purification of glutathione reductase from chicken liver and investigation of kinetic properties (2005), Appl. Biochem. Biotechnol., 125, 127-138.
[Bjoerkhem-Bergman 2002] Bjoerkhem-Bergman, L.; Jonsson, K.; Eriksson, L.C.; Olsson, J.M.; Lehmann, S.; Paul, C.; Bjornstedt, M. Drug-resistant human lung cancer cells are more sensitive to selenium cytotoxicity. Effects on thioredoxin reductase and glutathione reductase (2002), Biochem. Pharmacol., 63, 1875-1884.
[Knapp 2004] Knapp, K.G.; Swartz, J.R. Cell-free production of active E. coli thioredoxin reductase and glutathione reductase (2004), FEBS Lett., 559, 66-70.
[Fujii 2002] Fujii, T.; Endo, T.; Fujii, J.; Taniguchi, N. Differential expression of glutathione reductase and cytosolic glutathione peroxidase, GPX1, in developing rat lungs and kidneys (2002), Free Radic. Res., 36, 1041-1049.
[Savvides 2002] Savvides, S.N.; Scheiwein, M.; Bohme, C.C.; Arteel, G.E.; Karplus, P.A.; Becker, K.; Schirmer, R.H. Crystal structure of the antioxidant enzyme glutathione reductase inactivated by peroxynitrite (2002), J. Biol. Chem., 277, 2779-2784.
[Erat 2005b] Erat, M.; Sakiroglu, H.; Ciftci, M. Effects of some antibiotics on glutathione reductase activities from human erythrocytes in vitro and from rat erythrocytes in vivo (2005), J. Enzyme Inhib. Med. Chem., 20, 69-74.
[Minami 2003] Minami, Y.; Kohama, T.; Sekimoto, Y.J.; Akasaka, K.; Matsubara, H. Isolation and characterization of glutathione reductase from Physarum polycephalum and stage-specific expression of the enzyme in life-cycle stages with different oxidation-reduction levels (2003), J. Eukaryot. Microbiol., 50, 317-323.
[Sarma 2003] Sarma, G.N.; Savvides, S.N.; Becker, K.; Schirmer, M.; Schirmer, R.H.; Karplus, P.A. Glutathione reductase of the malarial parasite Plasmodium falciparum: crystal structure and inhibitor development (2003), J. Mol. Biol., 328, 893-907.
[Dringen 2002] Dringen, R.; Gutterer, J.M. Glutathione reductase from bovine brain (2002), Methods Enzymol., 348, 281-288.
[Rendon 2004] Rendon, J.L.; del Arenal, I.P.; Guevara-Flores, A.; Uribe, A.; Plancarte, A.; Mendoza-Hernandez, G. Purification, characterization and kinetic properties of the multifunctional thioredoxin-glutathione reductase from Taenia crassiceps metacestode (cysticerci) (2004), Mol. Biochem. Parasitol., 133, 61-69.
[Erat 2003] Erat, M.; Sakiroglu, H.; Ciftci, M. Purification and characterization of glutathione reductase from bovine erythrocytes (2003), Prep. Biochem. Biotechnol., 33, 283-300.
[Nagaoka 2004] Nagaoka, Y.; Iuchi, Y.; Ikeda, Y.; Fujii, J. Glutathione reductase is expressed at high levels in pancreatic islet cells (2004), Redox Rep., 9, 321-324.
[Willmore 2007] Willmore, W.G.; Storey, K.B. Purification and properties of glutathione reductase from liver of the anoxia-tolerant turtle, Trachemys scripta elegans (2007), Mol. Cell. Biochem., 297, 139-149.
[Romero-Puertas 2006] Romero-Puertas, M.C.; Corpas, F.J.; Sandalio, L.M.; Leterrier, M.; Rodriguez-Serrano, M.; Del Rio, L.A.; Palma, J.M. Glutathione reductase from pea leaves: Response to abiotic stress and characterization of the peroxisomal isozyme (2006), New Phytol., 170, 43-52.
[Tekman 2008] Tekman, B.; Ozdemir, H.; Senturk, M.; Ciftci, M. Purification and characterization of glutathione reductase from rainbow trout (Oncorhynchus mykiss) liver and inhibition effects of metal ions on enzyme activity (2008), Comp. Biochem. Physiol. C, 148, 117-121.
[Ulusu 2007] Ulusu, N.N.; Tandogan, B. Purification and kinetic properties of glutathione reductase from bovine liver (2007), Mol. Cell. Biochem., 303, 45-51.
[Angelucci 2008] Angelucci, F.; Miele, A.E.; Boumis, G.; Dimastrogiovanni, D.; Brunori, M.; Bellelli, A. Glutathione reductase and thioredoxin reductase at the crossroad: the structure of Schistosoma mansoni thioredoxin glutathione reductase (2008), Proteins, 72, 936-945.
[Burritt 2008] Burritt, D.J. The polycyclic aromatic hydrocarbon phenanthrene causes oxidative stress and alters polyamine metabolism in the aquatic liverwort Riccia fluitans L (2008), Plant Cell Environ., 31, 1416-1431.
[Chen 2009] Chen, C.J.; Huang, C.Y.; Huang, J.K.; Lin, C.Y.; Lin, C.T. Cloning, expression, and purification of a functional glutathione reductase from sweet potato (Ipomoea batatas [L.] Lam): Kinetic studies and characterization (2009), J. Agric. Food Chem., 57, 4403-4408.
[Hünken 2008] Hünken, M.; Harder, J.; Kirst, G.O. Epiphytic bacteria on the Antarctic ice diatom Amphiprora kufferathii Manguin cleave hydrogen peroxide produced during algal photosynthesis (2008), Plant Biol., 10, 519-526.
[Marty 2009] Marty, L.; Siala, W.; Schwarzlaender, M.; Fricker, M.D.; Wirtz, M.; Sweetlove, L.J.; Meyer, Y.; Meyer, A.J.; Reichheld, J.P.; Hell, R. The NADPH-dependent thioredoxin system constitutes a functional backup for cytosolic glutathione reductase in Arabidopsis (2009), Proc. Natl. Acad. Sci. USA, 106, 9109-9114.
[Arias 2010] Arias, D.G.; Marquez, V.E.; Beccaria, A.J.; Guerrero, S.A.; Iglesias, A.A. Purification and characterization of a glutathione reductase from Phaeodactylum tricornutum (2010), Protist, 161, 91-101.
[Can 2010] Can, B.; Kulaksiz Erkmen, G.; Dalmizrak, O.; Ogus, I.H.; Ozer, N. Purification and characterisation of rat kidney glutathione reductase (2010), Protein J., 29, 250-256.
[Al-Senaidy 2010] Al-Senaidy, A. Purification and characterization of glutathione reductase from camel (Camelus dromedaries) erythrocytes (2010), Eur. J. Sci. Res., 48, 142-154.
[Arora 2013] Arora, K.; Ahmad, R.; Srivastava, A. Purification and characterization of glutathione reductase (E.C. 1.8.1.7) from bovine filarial worms Setaria cervi (2013), J. Parasit. Dis., 37, 94-104.
[Yadav 2013] Yadav, S.S.; Srikanth, E.; Singh, N.; Rathaur, S. Identification of GR and TrxR systems in Setaria cervi: Purification and characterization of glutathione reductase (2013), Parasitol. Int., 62, 193-198.
[Plancarte 2017] Plancarte, A.; Nava, G.; Munguia, J.A. A new thioredoxin reductase with additional glutathione reductase activity in Haemonchus contortus (2017), Exp. Parasitol., 177, 82-92 .
[Ji 2015] Ji, M.; Barnwell, C.V.; Grunden, A.M. Characterization of recombinant glutathione reductase from the psychrophilic Antarctic bacterium Colwellia psychrerythraea (2015), Extremophiles, 19, 863-874 .
[Adem 2016] Adem, S.; Ciftci, M. Purification and Characterization of glucose 6-phosphate dehydrogenase, 6-phosphogluconate dehydrogenase, and glutathione reductase from rat heart and inhibition effects of furosemide, digoxin, and dopamine on the enzymes aActivities (2016), J. Biochem. Mol. Toxicol., 30, 295-301 .
[Dawson 2017] Dawson, N.J.; Storey, K.B. Passive regeneration of glutathione Glutathione reductase regulation from the freeze-tolerant North American wood frog, Rana sylvatica (2017), J. Exp. Biol., 220, 3162-3171 .
[Achary 2015] Achary, V.M.; Reddy, C.S.; Pandey, P.; Islam, T.; Kaul, T.; Reddy, M.K. Glutathione reductase a unique enzyme molecular cloning, expression and biochemical characterization from the stress adapted C4 plant, Pennisetum glaucum (L.) R. Br (2015), Mol. Biol. Rep., 42, 947-962 .
[Deng 2015] Deng, Z.; Zhao, M.; Liu, H.; Wang, Y.; Li, D. Molecular cloning, expression profiles and characterization of a glutathione reductase in Hevea brasiliensis (2015), Plant Physiol. Biochem., 96, 53-63 .
[Gholampour-Faroji 2019] Gholampour-Faroji, N.; Farazmand, R.; Hemmat, J.; Haddad-Mashadrizeh, A. Modeling, stability and the activity assessment of glutathione reductase from Streptococcus thermophilus insights from the in-silico simulation study (2019), Comput. Biol. Chem., 83, 107121 .
[Harasgama 2020] Harasgama, J.C.; Kasthuriarachchi, T.D.W.; Kwon, H.; Wan, Q.; Lee, J. Molecular and functional characterization of a mitochondrial glutathione reductase homolog from redlip mullet (Liza haematocheila) Disclosing its antioxidant properties in the fish immune response mechanism (2020), Dev. Comp. Immunol., 113, 103785 .
[VuThi 2019] VuThi, H.; Jang, S.H.; Lee, C. Cloning and characterization of a thermostable glutathione reductase from a psychrophilic Arctic bacterium Sphingomonas sp. (2019), FEMS Microbiol. Lett., 366, fnz218 .
[Venancio-Brochi 2021] Venancio-Brochi, J.C.; Pereira, L.M.; Calil, F.A.; Teixeira, O.; Baroni, L.; Abreu-Filho, P.G.; Braga, G.U.L.; Nonato, M.C.; Yatsuda, A.P. Glutathione reductase A cytoplasmic antioxidant enzyme and a potential target for phenothiazinium dyes in Neospora caninum (2021), Int. J. Biol. Macromol., 187, 964-975 .
[Wang 2020] Wang, Y.; Wang, Q.; Hou, Y. A new cold-adapted and salt-tolerant glutathione reductase from antarctic psychrophilic bacterium Psychrobacter sp. and its resistance to oxidation (2020), Int. J. Mol. Sci., 21, 420 .
[Liu 2020] Liu, H.J.; Wang, X.; Yang, Z.L.; Ren, L.L.; Qian, T.T. Identification and biochemical characterization of the glutathione reductase family from Populus trichocarpa (2020), Plant Sci., 294, 110459 .